1H-Imidazole-4-methanol
KEGG compound C05562
Also called: Imidazole-4-methanol

Properties
  Formula: C4H6N2O
  Exact mass: 98.0480
  Mol weight: 98.10

Cross-references
  CAS: 822-55-9
  PubChem: 7892
  ChEBI: 28182
  PDB-CCD: MZ0[PDBj]
  J-GLOBAL: J100.709B
